Automatic matches of the figure's words to Homo sapiens gene names (unchecked): CCAR1, STK33, CTNNB1

Caption: Regulatory signaling pathway of Bufalin in TNBC. In this study, we identified STK33 as a putative target of Bufalin. Bufalin disrupts the interaction between STK33 and HSP90, thereby promoting the ubiquitination and proteasomal degradation of STK33. Furthermore, STK33 is highly expressed in TNBC and enhances TNBC cell proliferation by phosphorylating and stabilizing CCAR1. Targeted degradation of STK33 by Bufalin significantly inhibits TNBC growth, highlighting its potential as a promising therapeutic candidate for TNBC treatment. Created in BioRender. Jiang, S. (2025) https://BioRender.com/00nde1g
Paper: Serine/Threonine Kinase 33 as a Novel Target of Bufalin in Treatment of Triple‐Negative Breast Cancer. Shilong Jiang, et al. Adv Sci (Weinh). 2025 Nov;12(41). PMC12591119, F8
Pathway figure: Regulatory signaling pathway of Bufalin in TNBC
